EC 6.1.1.4: leucine--tRNA ligase (part 2 of 2)

Reaction catalysed:
- tRNA(Leu) + L-leucine + ATP = L-leucyl-tRNA(Leu) + AMP + diphosphate
Other names: leucine translase; leucyl-tRNA synthetase
Class: Ligases (EC 6.-.-.-) > Forming carbon-oxygen bonds (EC 6.1.-.-) > Ligases forming aminoacyl-tRNA and related compounds (EC 6.1.1.-)
Rhea reactions: tRNA(Leu) + L-leucine + ATP = L-leucyl-tRNA(Leu) + AMP + diphosphate (RHEA:11688)

- Mesoplasma florum (strain ATCC 33453 / NBRC 100688 / NCTC 11704 / L1) (Acholeplasma florum): leuS (Q6F0X5)
- Mesorhizobium japonicum (strain LMG 29417 / CECT 9101 / MAFF 303099) (Mesorhizobium loti (strain MAFF 303099)): leuS (Q98EU7)
- Metallosphaera sedula (strain ATCC 51363 / DSM 5348 / JCM 9185 / NBRC 15509 / TH2): leuS1 (A4YE96), leuS2 (A4YI28)
- Methanocaldococcus jannaschii (strain ATCC 43067 / DSM 2661 / JAL-1 / JCM 10045 / NBRC 100440) (Methanococcus jannaschii): leuS (Q58050)
- Methanococcoides burtonii (strain DSM 6242 / NBRC 107633 / OCM 468 / ACE-M): leuS (Q12WA2)
- Methanococcus aeolicus (strain ATCC BAA-1280 / DSM 17508 / OCM 812 / Nankai-3): leuS (A6UTK3)
- Methanococcus maripaludis (strain C5 / ATCC BAA-1333): leuS (A4FYA3)
- Methanococcus maripaludis (strain C7 / ATCC BAA-1331): leuS (A6VK04)
- Methanococcus maripaludis (strain DSM 14266 / JCM 13030 / NBRC 101832 / S2 / LL): leuS (Q6LZD2)
- Methanococcus vannielii (strain ATCC 35089 / DSM 1224 / JCM 13029 / OCM 148 / SB): leuS (A6USJ5)
- Methanopyrus kandleri (strain AV19 / DSM 6324 / JCM 9639 / NBRC 100938): leuS (Q8TVM4)
- Methanosarcina acetivorans (strain ATCC 35395 / DSM 2834 / JCM 12185 / C2A): leuS (Q8TQD3)
- Methanosarcina barkeri (strain Fusaro / DSM 804): leuS (Q46AW0)
- Methanosarcina mazei (strain ATCC BAA-159 / DSM 3647 / Goe1 / Go1 / JCM 11833 / OCM 88) (Methanosarcina frisia): leuS (Q8Q054)
- Methanothermobacter thermautotrophicus (strain ATCC 29096 / DSM 1053 / JCM 10044 / NBRC 100330 / Delta H) (Methanobacterium thermoautotrophicum): leuS (O27552)
- Methanothrix thermoacetophila (strain DSM 6194 / JCM 14653 / NBRC 101360 / PT) (Methanosaeta thermophila): leuS (A0B7B7)
- Methylibium petroleiphilum (strain ATCC BAA-1232 / LMG 22953 / PM1): leuS (A2SC91)
- Methylobacillus flagellatus (strain ATCC 51484 / DSM 6875 / VKM B-1610 / KT): leuS (Q1GZB5)
- Methylocella silvestris (strain DSM 15510 / CIP 108128 / LMG 27833 / NCIMB 13906 / BL2): leuS (B8EQP4)
- Methylococcus capsulatus (strain ATCC 33009 / NCIMB 11132 / Bath): leuS (Q608N7)
- Moorella thermoacetica (strain ATCC 39073 / JCM 9320): leuS (Q2RKZ1)
- Mus musculus (Mouse): Lars1 (Q8BMJ2), Lars2 (Q8VDC0)
- Mycobacterium avium (strain 104): leuS (A0Q8W7)
- Mycobacterium bovis (strain ATCC BAA-935 / AF2122/97): leuS (P67511)
- Mycobacterium bovis (strain BCG / Pasteur 1173P2): leuS (A1KEK9)
- Mycobacterium bovis (strain BCG / Tokyo 172 / ATCC 35737 / TMC 1019): leuS (C1AJ38)
- Mycobacterium leprae (strain Br4923): leuS (B8ZTR5)
- Mycobacterium leprae (strain TN): leuS (Q50192)
- Mycobacterium marinum (strain ATCC BAA-535 / M): leuS (B2HIA2)
- Mycobacterium sp. (strain JLS): leuS (A3Q8Q1)
- Mycobacterium sp. (strain KMS): leuS (A1UPA5)
- Mycobacterium sp. (strain MCS): leuS (Q1B0U5)
- Mycobacterium tuberculosis (strain ATCC 25177 / H37Ra): leuS (A5TYB2)
- Mycobacterium tuberculosis (strain ATCC 25618 / H37Rv): leuS (P9WFV1)
- Mycobacterium tuberculosis (strain CDC 1551 / Oshkosh): leuS (P9WFV0)
- Mycobacterium ulcerans (strain Agy99): leuS (A0PKG2)
- Mycolicibacterium gilvum (strain PYR-GCK) (Mycobacterium gilvum (strain PYR-GCK)): leuS (A4T4R2)
- Mycolicibacterium paratuberculosis (strain ATCC BAA-968 / K-10) (Mycobacterium paratuberculosis): leuS (Q744V3)
- Mycolicibacterium smegmatis (strain ATCC 700084 / mc(2)155) (Mycobacterium smegmatis): leuS (A0R7H5)
- Mycolicibacterium vanbaalenii (strain DSM 7251 / JCM 13017 / BCRC 16820 / KCTC 9966 / NRRL B-24157 / PYR-1) (Mycobacterium vanbaalenii): leuS (A1TI06)
- Mycoplasma capricolum subsp. capricolum (strain California kid / ATCC 27343 / NCTC 10154): leuS (Q2SRI9)
- Mycoplasma mycoides subsp. mycoides SC (strain CCUG 32753 / NCTC 10114 / PG1): leuS (Q6MSR0)
- Mycoplasmoides gallisepticum (strain R(low / passage 15 / clone 2)) (Mycoplasma gallisepticum): leuS (Q7NB47)
- Mycoplasmoides genitalium (strain ATCC 33530 / DSM 19775 / NCTC 10195 / G37) (Mycoplasma genitalium): leuS (P47508)
- Mycoplasmoides pneumoniae (strain ATCC 29342 / M129 / Subtype 1) (Mycoplasma pneumoniae): leuS (P75398)
- Mycoplasmopsis pulmonis (strain UAB CTIP) (Mycoplasma pulmonis): leuS (Q98RB6)
- Nanoarchaeum equitans (strain Kin4-M): leuS (P61760)
- Natranaerobius thermophilus (strain ATCC BAA-1301 / DSM 18059 / JW/NM-WN-LF): leuS (B2A6C2)
- Neisseria gonorrhoeae (strain ATCC 700825 / FA 1090): leuS (Q5FAJ3)
- Neisseria gonorrhoeae (strain NCCP11945): leuS (B4RNT1)
- Neisseria meningitidis serogroup A / serotype 4A (strain DSM 15465 / Z2491): leuS (Q9JW39)
- Neisseria meningitidis serogroup B (strain ATCC BAA-335 / MC58): leuS (Q9JXT2)
- Neisseria meningitidis serogroup C (strain 053442): leuS (A9M162)
- Neisseria meningitidis serogroup C / serotype 2a (strain ATCC 700532 / DSM 15464 / FAM18): leuS (A1KS07)
- Neurospora crassa (strain ATCC 24698 / 74-OR23-1A / CBS 708.71 / DSM 1257 / FGSC 987): leu-6 (P10857), leu-5 (P15181)
- Nitratidesulfovibrio vulgaris (strain ATCC 29579 / DSM 644 / CCUG 34227 / NCIMB 8303 / VKM B-1760 / Hildenborough) (Desulfovibrio vulgaris): leuS (Q72CT7)
- Nitratidesulfovibrio vulgaris (strain DP4) (Desulfovibrio vulgaris): leuS (A1VEL2)
- Nitratidesulfovibrio vulgaris (strain DSM 19637 / Miyazaki F) (Desulfovibrio vulgaris): leuS (B8DJF0)
- Nitratiruptor sp. (strain SB155-2): leuS (A6Q512)
- Nitrobacter hamburgensis (strain DSM 10229 / NCIMB 13809 / X14): leuS (Q1QRZ8)
- Nitrobacter winogradskyi (strain ATCC 25391 / DSM 10237 / CIP 104748 / NCIMB 11846 / Nb-255): leuS (Q3SWI2)
- Nitrosococcus oceani (strain ATCC 19707 / BCRC 17464 / JCM 30415 / NCIMB 11848 / C-107): leuS (Q3J7S8)
- Nitrosomonas europaea (strain ATCC 19718 / CIP 103999 / KCTC 2705 / NBRC 14298): leuS (Q820M7)
- Nitrosomonas eutropha (strain DSM 101675 / C91 / Nm57): leuS (Q0AG57)
- Nitrosospira multiformis (strain ATCC 25196 / NCIMB 11849 / C 71): leuS (Q2YBQ2)
- Nocardia farcinica (strain IFM 10152): leuS (Q5YN65)
- Nocardioides sp. (strain ATCC BAA-499 / JS614): leuS (A1SHV9)
- Nostoc punctiforme (strain ATCC 29133 / PCC 73102): leuS (B2J7T9)
- Nostoc sp. (strain PCC 7120 / SAG 25.82 / UTEX 2576): leuS (Q8YS09)
- Novosphingobium aromaticivorans (strain ATCC 700278 / DSM 12444 / CCUG 56034 / CIP 105152 / NBRC 16084 / F199): leuS (Q2G3C3)
- Oceanobacillus iheyensis (strain DSM 14371 / CIP 107618 / JCM 11309 / KCTC 3954 / HTE831): leuS (Q8EP12)
- Oenococcus oeni (strain ATCC BAA-331 / PSU-1): leuS (Q04FL2)
- Oleidesulfovibrio alaskensis (strain ATCC BAA-1058 / DSM 17464 / G20) (Desulfovibrio alaskensis): leuS (Q30YL0)
- Orientia tsutsugamushi (strain Boryong) (Rickettsia tsutsugamushi): leuS (A5CCT4)
- Paenarthrobacter aurescens (strain TC1): leuS (A1R6X5)
- Parabacteroides distasonis (strain ATCC 8503 / DSM 20701 / CIP 104284 / JCM 5825 / NCTC 11152): leuS (A6LGA2)
- Paraburkholderia phymatum (strain DSM 17167 / CIP 108236 / LMG 21445 / STM815) (Burkholderia phymatum): leuS (B2JGX6)
- Paraburkholderia xenovorans (strain LB400): leuS (Q13U82)
- Paracidovorax citrulli (strain AAC00-1) (Acidovorax citrulli): leuS (A1TVU7)
- Paracoccus denitrificans (strain Pd 1222): leuS (A1B5Q5)
- Paramagnetospirillum magneticum (strain ATCC 700264 / AMB-1) (Magnetospirillum magneticum): leuS (Q2WBE4)
- Parasynechococcus marenigrum (strain WH8102): leuS (Q7U6T1)
- Parvibaculum lavamentivorans (strain DS-1 / DSM 13023 / NCIMB 13966): leuS (A7HSL7)
- Pasteurella multocida (strain Pm70): leuS (P57923)
- Pectobacterium atrosepticum (strain SCRI 1043 / ATCC BAA-672) (Erwinia carotovora subsp. atroseptica): leuS (Q6D7L6)
- Pectobacterium carotovorum subsp. carotovorum (strain PC1): leuS (C6DBW8)
- Pediococcus pentosaceus (strain ATCC 25745 / CCUG 21536 / LMG 10740 / 183-1w): leuS (Q03GG4)
- Pelobacter propionicus (strain DSM 2379 / NBRC 103807 / OttBd1): leuS (A1APS3)
- Pelodictyon phaeoclathratiforme (strain DSM 5477 / BU-1): leuS (B4SDX3)
- Pelotomaculum thermopropionicum (strain DSM 13744 / JCM 10971 / SI): leuS (A5D416)
- Petrotoga mobilis (strain DSM 10674 / SJ95): leuS (A9BF22)
- Phenylobacterium zucineum (strain HLK1): leuS (B4RCZ4)
- Phocaeicola vulgatus (strain ATCC 8482 / DSM 1447 / JCM 5826 / CCUG 4940 / NBRC 14291 / NCTC 11154) (Bacteroides vulgatus): leuS (A6KZH6)
- Photobacterium profundum (strain SS9): leuS (Q6LN98)
- Photorhabdus laumondii subsp. laumondii (strain DSM 15139 / CIP 105565 / TT01) (Photorhabdus luminescens subsp. laumondii): leuS (Q7N755)
- Picosynechococcus sp. (strain ATCC 27264 / PCC 7002 / PR-6) (Agmenellum quadruplicatum): leuS (B1XP90)
- Polaromonas naphthalenivorans (strain CJ2): leuS (A1VTV4)
- Polaromonas sp. (strain JS666 / ATCC BAA-500): leuS (Q122Q4)
- Polynucleobacter asymbioticus (strain DSM 18221 / CIP 109841 / QLW-P1DMWA-1) (Polynucleobacter necessarius subsp. asymbioticus): leuS (A4SVD9)
- Polynucleobacter necessarius subsp. necessarius (strain STIR1): leuS (B1XT72)
- Pongo abelii (Sumatran orangutan) (Pongo pygmaeus abelii): LARS1 (Q5R614), LARS2 (Q5RDP4)
- Porphyromonas gingivalis (strain ATCC 33277 / DSM 20709 / CIP 103683 / JCM 12257 / NCTC 11834 / 2561): leuS (B2RIZ3)
- Porphyromonas gingivalis (strain ATCC BAA-308 / W83): leuS (Q7MW49)
- Prochlorococcus marinus (strain AS9601): leuS (A2BR45)
- Prochlorococcus marinus (strain MIT 9211): leuS (A9BAE4)
- Prochlorococcus marinus (strain MIT 9215): leuS (A8G4T7)
- Prochlorococcus marinus (strain MIT 9301): leuS (A3PCW8)
- Prochlorococcus marinus (strain MIT 9303): leuS (A2C9U0)
- Prochlorococcus marinus (strain MIT 9312): leuS (Q31AX4)
- Prochlorococcus marinus (strain MIT 9313): leuS (Q7TV01)
- Prochlorococcus marinus (strain MIT 9515): leuS (A2BWL7)
- Prochlorococcus marinus (strain NATL1A): leuS (A2C242)
- Prochlorococcus marinus (strain NATL2A): leuS (Q46L15)
- Prochlorococcus marinus (strain SARG / CCMP1375 / SS120): leuS (Q7VBZ5)
- Prochlorococcus marinus subsp. pastoris (strain CCMP1986 / NIES-2087 / MED4): leuS (Q7V1I2)
- Prosthecochloris aestuarii (strain DSM 271 / SK 413): leuS (B4S5G4)
- Proteus mirabilis (strain HI4320): leuS (B4EV14)
- Protochlamydia amoebophila (strain UWE25): leuS (Q6MCC8)
- Pseudoalteromonas atlantica (strain T6c / ATCC BAA-1087): leuS (Q15VK0)
- Pseudoalteromonas translucida (strain TAC 125): leuS (Q3IJ93)
- Pseudomonas aeruginosa (strain ATCC 15692 / DSM 22644 / CIP 104116 / JCM 14847 / LMG 12228 / 1C / PRS 101 / PAO1): leuS (Q9HX33)
- Pseudomonas aeruginosa (strain LESB58): leuS (B7V9C9)
- Pseudomonas aeruginosa (strain UCBPP-PA14): leuS (Q02SF5)
- Pseudomonas entomophila (strain DSM 28517 / CCUG 61470 / CECT 7985 / L48): leuS (Q1I4G7)
- Pseudomonas fluorescens (strain ATCC BAA-477 / NRRL B-23932 / Pf-5): leuS (Q4K5H6)
- Pseudomonas fluorescens (strain Pf0-1): leuS (Q3K6B0)
- Pseudomonas fluorescens (strain SBW25): leuS (C3K2L2)
- Pseudomonas paraeruginosa (strain DSM 24068 / PA7) (Pseudomonas aeruginosa (strain PA7)): leuS (A6V0C2)
- Pseudomonas putida (strain ATCC 47054 / DSM 6125 / CFBP 8728 / NCIMB 11950 / KT2440): leuS (Q88DN1)
- Pseudomonas putida (strain ATCC 700007 / DSM 6899 / JCM 31910 / BCRC 17059 / LMG 24140 / F1): leuS (A5W9H9)
- Pseudomonas putida (strain GB-1): leuS (B0KJW8)
- Pseudomonas putida (strain W619): leuS (B1J150)
- Pseudomonas savastanoi pv. phaseolicola (strain 1448A / Race 6) (Pseudomonas syringae pv. phaseolicola (strain 1448A / Race 6)): leuS (Q48DN1)
- Pseudomonas syringae pv. syringae (strain B728a): leuS (Q4ZN90)
- Pseudomonas syringae pv. tomato (strain ATCC BAA-871 / DC3000): leuS (Q87VX3)
- Pseudothermotoga lettingae (strain ATCC BAA-301 / DSM 14385 / NBRC 107922 / TMO) (Thermotoga lettingae): leuS (A8F8B7)
- Psychrobacter arcticus (strain DSM 17307 / VKM B-2377 / 273-4): leuS (Q4FU71)
- Psychrobacter cryohalolentis (strain ATCC BAA-1226 / DSM 17306 / VKM B-2378 / K5): leuS (Q1QDA4)
- Psychrobacter sp. (strain PRwf-1): leuS (A5WGH9)
- Psychromonas ingrahamii (strain DSM 17664 / CCUG 51855 / 37): leuS (A1SU60)
- Pyrobaculum aerophilum (strain ATCC 51768 / DSM 7523 / JCM 9630 / CIP 104966 / NBRC 100827 / IM2): leuS (Q8ZXT6)
- Pyrobaculum arsenaticum (strain DSM 13514 / JCM 11321 / PZ6): leuS (A4WHK6)
- Pyrobaculum calidifontis (strain DSM 21063 / JCM 11548 / VA1): leuS (A3MU00)
- Pyrobaculum islandicum (strain DSM 4184 / JCM 9189 / GEO3): leuS (A1RTX9)
- Pyrobaculum neutrophilum (strain DSM 2338 / JCM 9278 / NBRC 100436 / V24Sta) (Thermoproteus neutrophilus): leuS (B1YAS9)
- Pyrococcus abyssi (strain GE5 / Orsay): leuS (Q9V0B9)
- Pyrococcus furiosus (strain ATCC 43587 / DSM 3638 / JCM 8422 / Vc1): leuS (Q8U2E6)
- Pyrococcus horikoshii (strain ATCC 700860 / DSM 12428 / JCM 9974 / NBRC 100139 / OT-3): leuS (O58698)
- Ralstonia nicotianae (strain ATCC BAA-1114 / GMI1000) (Ralstonia solanacearum): leuS (Q8XVT3)
- Ralstonia pickettii (strain 12J): leuS (B2UCA1)
- Renibacterium salmoninarum (strain ATCC 33209 / DSM 20767 / JCM 11484 / NBRC 15589 / NCIMB 2235): leuS (A9WS85)
- Rhizobium etli (strain ATCC 51251 / DSM 11541 / JCM 21823 / NBRC 15573 / CFN 42): leuS (Q2K2S7)
- Rhizobium etli (strain CIAT 652): leuS (B3PS46)
- Rhizobium johnstonii (strain DSM 114642 / LMG 32736 / 3841) (Rhizobium leguminosarum bv. viciae): leuS1 (Q1MFI6), leuS2 (Q1MA25)
- Rhizobium leguminosarum bv. trifolii (strain WSM2304): leuS (B5ZV40)
- Rhizobium meliloti (strain 1021) (Ensifer meliloti) (Sinorhizobium meliloti): leuS (Q92KW8)
- Rhizorhabdus wittichii (strain DSM 6014 / CCUG 31198 / JCM 15750 / NBRC 105917 / EY 4224 / RW1) (Sphingomonas wittichii): leuS (A5VA89)
- Rhodococcus jostii (strain RHA1): leuS (Q0SAL1)
- Rhodopirellula baltica (strain DSM 10527 / NCIMB 13988 / SH1): leuS (Q7UMC0)
- Rhodopseudomonas palustris (strain ATCC BAA-98 / CGA009): leuS (Q6ND22)
- Rhodopseudomonas palustris (strain BisA53): leuS (Q07UN5)
- Rhodopseudomonas palustris (strain BisB18): leuS (Q21CM7)
- Rhodopseudomonas palustris (strain BisB5): leuS (Q13E15)
- Rhodopseudomonas palustris (strain HaA2): leuS (Q2J364)
- Rhodopseudomonas palustris (strain TIE-1): leuS (B3Q8A1)
- Rhodospirillum centenum (strain ATCC 51521 / SW): leuS (B6IU54)
- Rhodospirillum rubrum (strain ATCC 11170 / ATH 1.1.1 / DSM 467 / LMG 4362 / NCIMB 8255 / S1): leuS (Q2RN70)
- Rickettsia africae (strain ESF-5): leuS (C3PNE7)
- Rickettsia akari (strain Hartford): leuS (A8GNE3)
- Rickettsia bellii (strain RML369-C): leuS (Q1RJS2)
- Rickettsia canadensis (strain McKiel): leuS (A8EZ02)
- Rickettsia conorii (strain ATCC VR-613 / Malish 7): leuS (Q92I35)
- Rickettsia felis (strain ATCC VR-1525 / URRWXCal2) (Rickettsia azadi): leuS (Q4ULS1)
- Rickettsia massiliae (strain Mtu5): leuS (A8F1J5)
- Rickettsia peacockii (strain Rustic): leuS (C4K297)
- Rickettsia prowazekii (strain Madrid E): leuS (Q9ZDB1)
- Rickettsia rickettsii (strain Iowa): leuS (B0BXI2)
- Rickettsia rickettsii (strain Sheila Smith): leuS (A8GS16)
- Rickettsia typhi (strain ATCC VR-144 / Wilmington): leuS (Q68WV8)
- Rippkaea orientalis (strain PCC 8801 / RF-1) (Cyanothece sp. (strain PCC 8801)): leuS (B7JYA9)
- Roseiflexus castenholzii (strain DSM 13941 / HLO8): leuS (A7NFJ2)
- Roseiflexus sp. (strain RS-1): leuS (A5V1W3)
- Roseobacter denitrificans (strain ATCC 33942 / OCh 114) (Erythrobacter sp. (strain OCh 114)) (Roseobacter denitrificans): leuS (Q16E06)
- Rubrobacter xylanophilus (strain DSM 9941 / JCM 11954 / NBRC 16129 / PRD-1): leuS (Q1AR71)
- Ruegeria pomeroyi (strain ATCC 700808 / DSM 15171 / DSS-3) (Silicibacter pomeroyi): leuS (Q5LMY0)
- Ruegeria sp. (strain TM1040) (Silicibacter sp.): leuS (Q1GKN8)
- Ruthia magnifica subsp. Calyptogena magnifica: leuS (A1AV52)
- Saccharolobus solfataricus (strain ATCC 35092 / DSM 1617 / JCM 11322 / P2) (Sulfolobus solfataricus): leuS1 (P58176), leuS2 (O33768)
- Saccharomyces cerevisiae (strain ATCC 204508 / S288c) (Baker's yeast): CDC60 (P26637), NAM2 (P11325)
- Saccharomyces paradoxus (Yeast) (Saccharomyces douglasii): NAM2 (P13503)
- Saccharophagus degradans (strain 2-40 / ATCC 43961 / DSM 17024): leuS (Q21FG6)
- Saccharopolyspora erythraea (strain ATCC 11635 / DSM 40517 / JCM 4748 / NBRC 13426 / NCIMB 8594 / NRRL 2338): leuS (A4FR54)
- Salinibacter ruber (strain DSM 13855 / M31): leuS (Q2S415)
- Salinispora arenicola (strain CNS-205): leuS (A8LX93)
- Salinispora tropica (strain ATCC BAA-916 / DSM 44818 / JCM 13857 / NBRC 105044 / CNB-440): leuS (A4X9S8)
- Salmonella agona (strain SL483): leuS (B5EZ89)
- Salmonella arizonae (strain ATCC BAA-731 / CDC346-86 / RSK2980): leuS (A9MKC8)
- Salmonella choleraesuis (strain SC-B67): leuS (Q57RS7)
- Salmonella dublin (strain CT_02021853): leuS (B5FMP4)
- Salmonella enteritidis PT4 (strain P125109): leuS (B5QVP9)
- Salmonella gallinarum (strain 287/91 / NCTC 13346): leuS (B5R7Z6)
- Salmonella heidelberg (strain SL476): leuS (B4TB51)
- Salmonella newport (strain SL254): leuS (B4SYK7)
- Salmonella paratyphi A (strain AKU_12601): leuS (B5BCE6)
- Salmonella paratyphi A (strain ATCC 9150 / SARB42): leuS (Q5PM88)
- Salmonella paratyphi B (strain ATCC BAA-1250 / SPB7): leuS (A9MUK3)
- Salmonella paratyphi C (strain RKS4594): leuS (C0PW78)
- Salmonella schwarzengrund (strain CVM19633): leuS (B4TPX5)
- Salmonella typhi: leuS (Q8Z8H5)
- Salmonella typhimurium (strain LT2 / SGSC1412 / ATCC 700720): leuS (Q8ZQZ6)
- Schizosaccharomyces pombe (strain 972 / ATCC 24843) (Fission yeast): lrs1 (Q10490), SPAC4G8.09 (Q09828)
- Serratia proteamaculans (strain 568): leuS (A8GB21)
- Shewanella amazonensis (strain ATCC BAA-1098 / SB2B): leuS (A1S8S8)
- Shewanella baltica (strain OS155 / ATCC BAA-1091): leuS (A3D7N6)
- Shewanella baltica (strain OS185): leuS (A6WRJ9)
- Shewanella baltica (strain OS195): leuS (A9L001)
- Shewanella baltica (strain OS223): leuS (B8E4X7)
- Shewanella denitrificans (strain OS217 / ATCC BAA-1090 / DSM 15013): leuS (Q12R39)
- Shewanella frigidimarina (strain NCIMB 400): leuS (Q087K2)
- Shewanella halifaxensis (strain HAW-EB4): leuS (B0TR44)
- Shewanella loihica (strain ATCC BAA-1088 / PV-4): leuS (A3QH47)
- Shewanella oneidensis (strain ATCC 700550 / JCM 31522 / CIP 106686 / LMG 19005 / NCIMB 14063 / MR-1): leuS (Q8EHP4)
- Shewanella pealeana (strain ATCC 700345 / ANG-SQ1): leuS (A8H7C2)
- Shewanella putrefaciens (strain CN-32 / ATCC BAA-453): leuS (A4Y9E9)
- Shewanella sediminis (strain HAW-EB3): leuS (A8FZ10)
- Shewanella sp. (strain ANA-3): leuS (A0KTW7)
- Shewanella sp. (strain MR-4): leuS (Q0HLJ0)
- Shewanella sp. (strain MR-7): leuS (Q0HXU4)
- Shewanella sp. (strain W3-18-1): leuS (A1RGU5)
- Shewanella woodyi (strain ATCC 51908 / MS32): leuS (B1KDW0)
- Shigella boydii serotype 18 (strain CDC 3083-94 / BS512): leuS (B2TU77)
- Shigella boydii serotype 4 (strain Sb227): leuS (Q324Q2)
- Shigella dysenteriae serotype 1 (strain Sd197): leuS (Q32IT9)
- Shigella flexneri: leuS (Q83LX5)
- Shigella flexneri serotype 5b (strain 8401): leuS (Q0T6Q2)
- Shigella sonnei (strain Ss046): leuS (Q3Z4F0)
- Shouchella clausii (strain KSM-K16) (Alkalihalobacillus clausii): leuS (Q5WE05)
- Sinorhizobium fredii (strain NBRC 101917 / NGR234): leuS (C3MB60)
- Sinorhizobium medicae (strain WSM419) (Ensifer medicae): leuS (A6UEE2)
- Sodalis glossinidius (strain morsitans): leuS (Q2NUU7)
- Solibacter usitatus (strain Ellin6076): leuS (Q01U81)
- Sorangium cellulosum (strain So ce56) (Polyangium cellulosum (strain So ce56)): leuS (A9EYY7)
- Sphingopyxis alaskensis (strain DSM 13593 / LMG 18877 / RB2256) (Sphingomonas alaskensis): leuS (Q1GNP7)
- Staphylococcus aureus (strain COL): leuS (Q5HF16)
- Staphylococcus aureus (strain JH1): leuS (A6U2M4)
- Staphylococcus aureus (strain JH9): leuS (A5ITT0)
- Staphylococcus aureus (strain MRSA252): leuS (Q6GFU3)
- Staphylococcus aureus (strain MSSA476): leuS (Q6G8G9)
- Staphylococcus aureus (strain MW2): leuS (Q8NW17)
- Staphylococcus aureus (strain Mu3 / ATCC 700698): leuS (A7X3J9)
- Staphylococcus aureus (strain Mu50 / ATCC 700699): leuS (P67512)
- Staphylococcus aureus (strain N315): leuS (P67513)
- Staphylococcus aureus (strain NCTC 8325 / PS 47): leuS (Q2FXH2)
- Staphylococcus aureus (strain Newman): leuS (A6QHU1)
- Staphylococcus aureus (strain USA300 / TCH1516): leuS (A8Z4I6)
- Staphylococcus aureus (strain USA300): leuS (Q2FFY0)
- Staphylococcus aureus (strain bovine RF122 / ET3-1): leuS (Q2YTH9)
- Staphylococcus epidermidis (strain ATCC 12228 / FDA PCI 1200): leuS (Q8CNU8)
- Staphylococcus epidermidis (strain ATCC 35984 / DSM 28319 / BCRC 17069 / CCUG 31568 / BM 3577 / RP62A): leuS (Q5HNF1)
- Staphylococcus haemolyticus (strain JCSC1435): leuS (Q4L7A3)
- Staphylococcus saprophyticus subsp. saprophyticus (strain ATCC 15305 / DSM 20229 / NCIMB 8711 / NCTC 7292 / S-41): leuS (Q49YI8)
- Staphylothermus marinus (strain ATCC 43588 / DSM 3639 / JCM 9404 / F1): leuS (A3DKS1)
- Stenotrophomonas maltophilia (strain K279a): leuS (B2FPR7)
- Stenotrophomonas maltophilia (strain R551-3): leuS (B4SRE7)
- Streptococcus agalactiae serotype III (strain NEM316): leuS (P67514)
- Streptococcus agalactiae serotype Ia (strain ATCC 27591 / A909 / CDC SS700): leuS (Q3JYR6)
- Streptococcus agalactiae serotype V (strain ATCC BAA-611 / 2603 V/R): leuS (P67515)
- Streptococcus equi subsp. equi (strain 4047): leuS (C0M8N3)
- Streptococcus equi subsp. zooepidemicus (strain H70): leuS (C0MET9)
- Streptococcus equi subsp. zooepidemicus (strain MGCS10565): leuS (B4U0A1)
- Streptococcus gordonii (strain Challis / ATCC 35105 / BCRC 15272 / CH1 / DL1 / V288): leuS (A8AZ43)
- Streptococcus mutans serotype c (strain ATCC 700610 / UA159): leuS (Q8DS85)
- Streptococcus pneumoniae (strain 70585): leuS (C1CB31)
- Streptococcus pneumoniae (strain ATCC 700669 / Spain 23F-1): leuS (B8ZKS5)
- Streptococcus pneumoniae (strain ATCC BAA-255 / R6): leuS (Q8DRB6)
- Streptococcus pneumoniae (strain CGSP14): leuS (B2ISI0)
- Streptococcus pneumoniae (strain Hungary19A-6): leuS (B1I8Y2)
- Streptococcus pneumoniae (strain JJA): leuS (C1CC47)
- Streptococcus pneumoniae (strain P1031): leuS (C1CID7)
- Streptococcus pneumoniae (strain Taiwan19F-14): leuS (C1CPD0)
- Streptococcus pneumoniae serotype 19F (strain G54): leuS (B5E6T0)
- Streptococcus pneumoniae serotype 2 (strain D39 / NCTC 7466): leuS (Q04MJ2)
- Streptococcus pneumoniae serotype 4 (strain ATCC BAA-334 / TIGR4): leuS (Q97SS0)
- Streptococcus pyogenes serotype M1: leuS (Q9A1P0)
- Streptococcus pyogenes serotype M12 (strain MGAS2096): leuS (Q1JDV2)
- Streptococcus pyogenes serotype M12 (strain MGAS9429): leuS (Q1JNR2)
- Streptococcus pyogenes serotype M18 (strain MGAS8232): leuS (Q8P2T2)
- Streptococcus pyogenes serotype M2 (strain MGAS10270): leuS (Q1JIV9)
- Streptococcus pyogenes serotype M28 (strain MGAS6180): leuS (Q48VJ7)
- Streptococcus pyogenes serotype M3 (strain ATCC BAA-595 / MGAS315): leuS (P0DG44)
- Streptococcus pyogenes serotype M3 (strain SSI-1): leuS (P0DG45)
- Streptococcus pyogenes serotype M4 (strain MGAS10750): leuS (Q1J8Q8)
- Streptococcus pyogenes serotype M49 (strain NZ131): leuS (B5XJI9)
- Streptococcus pyogenes serotype M5 (strain Manfredo): leuS (A2RCB2)
- Streptococcus pyogenes serotype M6 (strain ATCC BAA-946 / MGAS10394): leuS (Q5XE35)
- Streptococcus sanguinis (strain SK36): leuS (A3CKP1)
- Streptococcus suis (strain 05ZYH33): leuS (A4VY58)
- Streptococcus suis (strain 98HAH33): leuS (A4W4F3)
- Streptococcus thermophilus (strain ATCC BAA-250 / LMG 18311): leuS (Q5M657)
- Streptococcus thermophilus (strain ATCC BAA-491 / LMD-9): leuS (Q03MJ2)
- Streptococcus thermophilus (strain CNRZ 1066): leuS (Q5M1L6)
- Streptococcus uberis (strain ATCC BAA-854 / 0140J): leuS (B9DW16)
- Streptomyces avermitilis (strain ATCC 31267 / DSM 46492 / JCM 5070 / NBRC 14893 / NCIMB 12804 / NRRL 8165 / MA-4680): leuS (Q82C66)
- Streptomyces coelicolor (strain ATCC BAA-471 / A3(2) / M145): leuS (Q9RDL5)
- Streptomyces griseus subsp. griseus (strain JCM 4626 / CBS 651.72 / NBRC 13350 / KCC S-0626 / ISP 5235): leuS (B1VXF6)
- Stutzerimonas stutzeri (strain A1501) (Pseudomonas stutzeri): leuS (A4VQZ0)
- Sulfolobus acidocaldarius (strain ATCC 33909 / DSM 639 / JCM 8929 / NBRC 15157 / NCIMB 11770): leuS1 (Q4JBP0), leuS2 (Q4J8J7)
- Sulfurimonas denitrificans (strain ATCC 33889 / DSM 1251) (Thiomicrospira denitrificans (strain ATCC 33889 / DSM 1251)): leuS (Q30Q82)
- Sulfurisphaera tokodaii (strain DSM 16993 / JCM 10545 / NBRC 100140 / 7) (Sulfolobus tokodaii): leuS1 (Q974N4), leuS2 (Q970Z6)
- Symbiobacterium thermophilum (strain DSM 24528 / JCM 14929 / IAM 14863 / T): leuS (Q67SB4)
- Synechococcus elongatus (strain ATCC 33912 / PCC 7942 / FACHB-805) (Anacystis nidulans R2): leuS (Q31LW9)
- Synechococcus sp. (strain ATCC 27144 / PCC 6301 / SAUG 1402/1) (Anacystis nidulans): leuS (Q5N006)
- Synechococcus sp. (strain CC9311): leuS (Q0IAE0)
- Synechococcus sp. (strain CC9605): leuS (Q3AJU8)
- Synechococcus sp. (strain CC9902): leuS (Q3AXV7)
- Synechococcus sp. (strain JA-2-3B'a(2-13)) (Cyanobacteria bacterium Yellowstone B-Prime): leuS (Q2JHX0)
- Synechococcus sp. (strain JA-3-3Ab) (Cyanobacteria bacterium Yellowstone A-Prime): leuS (Q2JV13)
- Synechococcus sp. (strain RCC307): leuS (A5GT82)
- Synechococcus sp. (strain WH7803): leuS (A5GL71)
- Synechocystis sp. (strain ATCC 27184 / PCC 6803 / Kazusa): leuS (P73274)
- Syntrophobacter fumaroxidans (strain DSM 10017 / MPOB): leuS (A0LK15)
- Syntrophomonas wolfei subsp. wolfei (strain DSM 2245B / Goettingen): leuS (Q0AWK4)
- Syntrophotalea carbinolica (strain DSM 2380 / NBRC 103641 / GraBd1) (Pelobacter carbinolicus): leuS (Q3A4P8)
- Syntrophus aciditrophicus (strain SB): leuS (Q2LQK5)
- Thermobifida fusca (strain YX): leuS (Q47MY0)
- Thermococcus kodakarensis (strain ATCC BAA-918 / JCM 12380 / KOD1) (Pyrococcus kodakaraensis (strain KOD1)): leuS (Q8NKR7)
- Thermococcus onnurineus (strain NA1): leuS (B6YST9)
- Thermoplasma acidophilum (strain ATCC 25905 / DSM 1728 / JCM 9062 / NBRC 15155 / AMRC-C165): leuS (Q9HK31)
- Thermoplasma volcanium (strain ATCC 51530 / DSM 4299 / JCM 9571 / NBRC 15438 / GSS1): leuS (Q97AN8)
- Thermosipho melanesiensis (strain DSM 12029 / CIP 104789 / BI429): leuS (A6LJM9)
- Thermosynechococcus vestitus (strain NIES-2133 / IAM M-273 / BP-1): leuS (Q8DH61)
- Thermotoga maritima (strain ATCC 43589 / DSM 3109 / JCM 10099 / NBRC 100826 / MSB8): leuS (Q9WY15)
- Thermotoga petrophila (strain ATCC BAA-488 / DSM 13995 / JCM 10881 / RKU-1): leuS (A5IKQ3)
- Thioalkalivibrio sulfidiphilus (strain HL-EbGR7): leuS (B8GV13)
- Thiobacillus denitrificans (strain ATCC 25259 / T1): leuS (Q3SG58)
- Treponema denticola (strain ATCC 35405 / DSM 14222 / CIP 103919 / JCM 8153 / KCTC 15104): leuS (Q73K81)
- Treponema pallidum (strain DSM 117211 / Nichols): leuS (O83595)
- Treponema pallidum subsp. pallidum (strain SS14): leuS (B2S3H7)
- Trichodesmium erythraeum (strain IMS101): leuS (Q114V5)
- Trichormus variabilis (strain ATCC 29413 / PCC 7937) (Anabaena variabilis): leuS (Q3M3A3)
- Tropheryma whipplei (strain TW08/27) (Whipple's bacillus): leuS (Q83HV5)
- Tropheryma whipplei (strain Twist) (Whipple's bacillus): leuS (Q83GC6)
- Ureaplasma parvum serovar 3 (strain ATCC 27815 / 27 / NCTC 11736): leuS (B1AJ10)
- Ureaplasma parvum serovar 3 (strain ATCC 700970): leuS (Q9PQC0)
- Ureaplasma urealyticum serovar 10 (strain ATCC 33699 / Western): leuS (B5ZBI3)
- Vairimorpha ceranae (strain BRL01) (Microsporidian parasite) (Nosema ceranae): NCER_100842 (C4V8L1)
- Variovorax paradoxus (strain S110): leuS (C5CJ85)
- Verminephrobacter eiseniae (strain EF01-2): leuS (A1WGU0)
- Vesicomyosocius okutanii subsp. Calyptogena okutanii (strain HA): leuS (A5CY09)
- Vibrio atlanticus (strain LGP32) (Vibrio splendidus (strain Mel32)): leuS (B7VKF7)
- Vibrio campbellii (strain ATCC BAA-1116): leuS (A7MY86)
- Vibrio cholerae serotype O1 (strain ATCC 39315 / El Tor Inaba N16961): leuS (Q9KTE6)
- Vibrio cholerae serotype O1 (strain ATCC 39541 / Classical Ogawa 395 / O395): leuS (A5F2X0)
- Vibrio parahaemolyticus serotype O3:K6 (strain RIMD 2210633): leuS (Q87RQ0)
- Vibrio vulnificus (strain CMCP6): leuS (Q8DFE2)
- Vibrio vulnificus (strain YJ016): leuS (Q7MN06)
- Wigglesworthia glossinidia brevipalpis: leuS (Q8D333)
- Wolbachia pipientis subsp. Culex pipiens (strain wPip): leuS (B3CLT1)
- Wolbachia pipientis wMel: leuS (Q73IT7)
- Wolbachia sp. subsp. Brugia malayi (strain TRS): leuS (Q5GS31)
- Wolbachia sp. subsp. Drosophila simulans (strain wRi): leuS (C0R573)
- Wolinella succinogenes (strain ATCC 29543 / DSM 1740 / CCUG 13145 / JCM 31913 / LMG 7466 / NCTC 11488 / FDC 602W) (Vibrio succinogenes): leuS (Q7M926)
- Xanthomonas campestris pv. campestris (strain 8004): leuS (Q4UWK8)
- Xanthomonas campestris pv. campestris (strain ATCC 33913 / DSM 3586 / NCPPB 528 / LMG 568 / P 25): leuS (Q8P7J1)
- Xanthomonas campestris pv. campestris (strain B100): leuS (B0RR06)
- Xanthomonas citri pv. citri (strain 306): leuS (Q8PIW4)
- Xanthomonas euvesicatoria pv. vesicatoria (strain 85-10) (Xanthomonas campestris pv. vesicatoria): leuS (Q3BRE4)
- Xanthomonas oryzae pv. oryzae (strain KACC10331 / KXO85): leuS (Q5GXI8)
- Xanthomonas oryzae pv. oryzae (strain MAFF 311018): leuS (Q2P0N0)
- Xanthomonas oryzae pv. oryzae (strain PXO99A): leuS (B2SWH2)
- Xylella fastidiosa (strain 9a5c): leuS (Q9PBG8)
- Xylella fastidiosa (strain M12): leuS (B0U376)
- Xylella fastidiosa (strain M23): leuS (B2I5T5)
- Xylella fastidiosa (strain Temecula1 / ATCC 700964): leuS (Q87C65)
- Yersinia enterocolitica serotype O:8 / biotype 1B (strain NCTC 13174 / 8081): leuS (A1JQ25)
- Yersinia pestis: leuS (Q8ZDF8)
- Yersinia pestis (strain Pestoides F): leuS (A4TNZ7)
- Yersinia pestis bv. Antiqua (strain Angola): leuS (A9R6Z0)
- Yersinia pestis bv. Antiqua (strain Antiqua): leuS (Q1C521)
- Yersinia pestis bv. Antiqua (strain Nepal516): leuS (Q1CKQ4)
- Yersinia pseudotuberculosis serotype I (strain IP32953): leuS (Q66DE3)
- Yersinia pseudotuberculosis serotype IB (strain PB1/+): leuS (B2K886)
- Yersinia pseudotuberculosis serotype O:1b (strain IP 31758): leuS (A7FKW0)
- Yersinia pseudotuberculosis serotype O:3 (strain YPIII): leuS (B1JGA5)
- Zymomonas mobilis subsp. mobilis (strain ATCC 31821 / ZM4 / CP4): leuS (Q5NMK1)
